ILDR2 (Homo sapiens): relations recorded in Comparative Toxicogenomics Database
Gene-to-gene relations here were derived automatically, often by joining two papers through a shared chemical. They need not mean that one gene acts on the other.

ILDR2 has its expression controlled by NOG [PMID 27188386].
ILDR2 is affected by FR900359 [PMID 37730182]; Resveratrol [PMID 23557933]; Vincristine [PMID 23649840]; atrazine [PMID 22378314]; cisplatin [PMID 27392435]; dorsomorphin [PMID 27188386]; doxorubicin [PMID 29803840]; entinostat [PMID 26272509, 27188386]; methotrexate [PMID 24449571]; methyl methanesulfonate [PMID 23649840]; nickel sulfate [PMID 22714537]; sodium arsenite [PMID 22714537, 37682722]; trichostatin A [PMID 26272509, 27188386]; triclosan [PMID 30510588]; valproic acid [PMID 23179753, 24383497, 26272509, 27188386, 29154799].